Pathway figure: Epstein–Barr virus infection, B‐cell dysfunction and other risk factors converge in gut‐associated lymphoid tissue to drive the immunopathogenesis of multiple sclerosis: a hypothesis
Paper: Epstein–Barr virus infection, B‐cell dysfunction and other risk factors converge in gut‐associated lymphoid tissue to drive the immunopathogenesis of multiple sclerosis: a hypothesis. Jonatan Leffler, et al. Clin Transl Immunology. 2022;11(11):e1418. PMC9621333, F1
Candidate Homo sapiens genes, from OCR of the figure and alias matching: BCR, GALT, HLA-DRB1, CD4
Candidate Mus musculus genes, from OCR of the figure and alias matching: Bcr, Galt, Cd4

Caption: Proposed model of MS disease pathogenesis. (a) During primary EBV infection, a reservoir of EBV‐infected MBCs is established in lymphoid tissue, particularly in the oro‐pharynx. Reactivation of latent EBV infection in MBCs responding to oropharyngeal infections leads to lytic EBV infection, which induces an EBV‐specific CD8+ T‐cell and antibody response by circulating T cells and B cells expressing high affinity BCRs. Active EBV infection in MBCs during primary EBV infection, and possibly during subsequent reactivations of infection, induces LPAM‐1 expression on EBV‐infected MBCs and their migration to GALT. (b) Episodic reactivation of latent EBV infection in MBCs residing in GALT by gut microbes via BCRs and/or pathogen recognition receptors and/or SCFAs leads to lytic EBV infection, which induces a compartmentalised EBV‐specific immune response. This response includes MZB2 cells, some of which may also become infected by EBV. Low‐affinity BCRs on MZB2 cells promote an antibody response against EBV proteins, such as EBNA‐1, that is polyreactive and cross‐reacts with CNS autoantigens, such as GlialCAM. CD4+ T cells are activated by MBZ2 cells via HLA‐DRB1 and ‘autoproliferate’, including in blood, as well as migrate to the CNS. These CD4+ T cells produce IFN‐γ, which facilitates a CD11c+/T‐bet+ MBC differentiation pathway amongst both EBV‐infected and ‐uninfected EBV/autoantigen‐specific MZB2 cells. Gut microbiota‐specific IgA+ B cells and/or plasma cells are also produced in GALT and migrate to the CNS. In addition, IgA+ cMBCs and T‐bet+ MBCs accumulate in blood, possibly as a result of repeated EBV reactivation in GALT, and may generate EBV‐specific IgA antibody responses that interfere with EBV‐specific IgG antibody responses. The major genetic and environmental factors associated with an increased risk of developing MS affect these processes in GALT. (c) Both EBV‐infected and ‐uninfected EBV protein/CNS autoantigen‐specific CD11c+/T‐bet+ IgG+ MBCs migrate to the meningeal immune system within the dura, and subsequently to the CNS, facilitated by cell‐surface expression of CXCR3. At sites of inflammation in the CNS, these B cells mediate a B‐cell/antibody response against EBV proteins (e.g. EBNA‐1) and CNS autoantigens (e.g. GlialCAM). This drives an autoantigen‐specific CD8+ T‐cell response by CD11c+/T‐bet+ IgG+ MBCs acting as APCs themselves and/or by generating production of IgG antibodies that form immune complexes with autoantigens and deliver them to cDCs, which cross‐present antigens to, and activate, CD8+ T cells. Autoantigen‐specific CD8+ T cells mediate a cytotoxic cellular immune response against antigens of myelin and/or glial cells. These activities are augmented by BAFF produced by EBV‐infected CD11c+/T‐bet+ MBCs or cMBCs or both. Gut microbe‐specific IgA+ plasma cells may modulate CD8+ T‐cell activation via IL‐10.
